This figure demonstrates the mechanisms by which ISL exerts therapeutic effects on multiple digestive system tumors
Correction: Targeting digestive system cancers with isoliquiritigenin: a comprehensive review of antitumor mechanisms. Zhichun Li, et al. Front Pharmacol. 2025 Oct 22;16(NA). PMC12587428, F7

This figure demonstrates the mechanisms by which ISL exerts therapeutic effects on multiple digestive system tumors. It presents three main pathways: the DNA damage - inducing pathway, the mitochondria - mediated apoptosis pathway, and the regulatory mechanism of the PI3K/Akt pathway. Through these pathways, ISL triggers processes such as DNA damage, mitochondrial membrane disruption, caspase activation, and cell cycle arrest, ultimately leading to tumor cell apoptosis, and thus plays a role in the treatment of various digestive system tumors including pancreatic cancer, gastric cancer, colorectal cancer, and liver cancer
